Organism: Homo sapiens

Regulation collected from pathway and interaction resources:
1. RAB9A (Ras-related protein Rab-9A) activates [this gene product] [HPRD, SIGNOR, SPIKE; PMID 12032303, 18195106, 16189514]
2. CHKA (Choline kinase alpha) inhibits [this gene product] [SIGNOR, iPTMnet; PMID 34929314]
3. Signalling regulators without a cited paper, each acts on [this gene product]: CHEK2 [PhosphoSite]
4. AR (Androgen receptor) regulates transcription of [this gene product] [HTRIdb; PMID 20610535]
5. Phosphorylation at Tyr251 by CHKA [SIGNOR; PMID 34929314]; CHEK2 [PhosphoSite]
6. Binding partners, no direction known: SMAD2 [HPRD, SPIKE; PMID 15231748]; SNX1 [HuRI, IntAct; PMID 32296183]; SPART [BioGRID, HINT, Lit-BM-17; PMID 23890011, 19307600]; TBPL1 [HPRD, SPIKE; PMID 16169070]

Intercellular roles and location: extracellular, intracellular

Target: PLIN3
Identifier: O60664
Protein name: Perilipin-3